Pathway figure: Flip-Flopping Retinal in Microbial Rhodopsins as a Template for a Farnesyl/Prenyl Flip-Flop Model in Eukaryote GPCRs.
Paper: Flip-Flopping Retinal in Microbial Rhodopsins as a Template for a Farnesyl/Prenyl Flip-Flop Model in Eukaryote GPCRs. Arnold De Loof, et al. Front Neurosci. 2019;13:465. PMC6515946, F5

Caption: A classical downstream G protein signaling pathway (L, ligand; CM, cell membrane; GDP, guanosine diphosphate; GTP, guanosine triphosphate; AC, adenylate cyclase; cAMP, cyclic adenosine monophosphate; ATP, adenosine triphosphate; PKA, protein kinase A; PLCβ, phospholipase Cβ; PIP2, phosphatidylinositol 4,5-bisphosphate; DAG, diacylglycerol; IP3, inositol-1,4,5-trisphosphate; ER, endoplasmatic reticulum; Rho, Rho factor; PKC, protein kinase C; GEF, guanine nucleotide exchange factor). Figure and legend borrowed from , Open access.
